Pathway: L-histidine biosynthesis
Organism: Acidobacterium capsulatum (strain ATCC 51196 / DSM 11244 / BCRC 80197 / JCM 7670 / NBRC 15755 / NCIMB 13165 / 161)

Class: Amino-acid biosynthesis

Sub-pathway: L-histidine from 5-phospho-alpha-D-ribose 1-diphosphate
Step 5 of 9: Imidazole glycerol phosphate synthase subunit HisF, gene hisF (ACP_2336), UniProt C1FAD8, EC 4.3.2.10
  5-[(5-phospho-1-deoxy-D-ribulos-1-ylimino)methylamino]-1-(5-phospho-beta-D-ribosyl)imidazole-4-carboxamide + L-glutamine = D-erythro-1-(imidazol-4-yl)glycerol 3-phosphate + 5-amino-1-(5-phospho-beta-D-ribosyl)imidazole-4-carboxamide + L-glutamate + H(+) [RHEA:24793]
  Location: Cytoplasm
  Evidence for the pathway: by sequence model
